One subsystem of OptFlux repository model iCA1273, a genome-scale metabolic model of an organism that the file does not name: 13 reactions and 22 genes.

- 2 Demethylmenaquinol 8 + Fumarate → 2 Demethylmenaquinone 8 + Succinate in the cytosol. fumarate reductase (EC 1.3.99.1), encoded by ECW_m4515 and ECW_m4516 and ECW_m4517 and ECW_m4518.
- ATP + Coenzyme A + Succinate ⇌ ADP + Phosphate + Succinyl CoA in the cytosol. succinyl CoA synthetase ADP forming (EC 6.2.1.5), encoded by ECW_m0782 and ECW_m0783.
- Fumarate + H2O ⇌ L Malate in the cytosol. fumarase (EC 4.2.1.2), encoded by ECW_m1777 or ECW_m4482 or ECW_m1776.
- L Malate + Nicotinamide adenine dinucleotide ⇌ H+ + Nicotinamide adenine dinucleotide reduced + Oxaloacetate in the cytosol. malate dehydrogenase (EC 1.1.1.299, 1.1.1.37), encoded by ECW_m3503.
- Acetyl CoA + H2O + Oxaloacetate → Citrate + Coenzyme A + H+ in the cytosol. citrate synthase (EC 2.3.3.1, 2.3.3.16, 2.3.3.3), encoded by ECW_m0774.
- Citrate ⇌ cis Aconitate + H2O in the cytosol. aconitase half reaction A Citrate hydro lyase (EC 4.2.1.3), encoded by ECW_m0115 or ECW_m1370.
- cis Aconitate + H2O ⇌ Isocitrate in the cytosol. aconitase half reaction B Isocitrate hydro lyase (EC 4.2.1.3), encoded by ECW_m0115 or ECW_m1370.
- Isocitrate + Nicotinamide adenine dinucleotide phosphate ⇌ 2 Oxoglutarate + CO2 + Nicotinamide adenine dinucleotide phosphate reduced in the cytosol. isocitrate dehydrogenase NADP (EC 1.1.1.42), encoded by ECW_m1244.
- 2 Oxoglutarate + Coenzyme A + Nicotinamide adenine dinucleotide → CO2 + Nicotinamide adenine dinucleotide reduced + Succinyl CoA in the cytosol. 2 Oxogluterate dehydrogenase (EC 1.2.1.52, 1.2.4.2, 1.8.1.4), encoded by ECW_m0113 and ECW_m0780 and ECW_m0781.
- Citrate → Acetate + Oxaloacetate in the cytosol. Citrate lyase (EC 4.1.3.6), encoded by (ECW_m0670 and ECW_m0671 and ECW_m0672) and ECW_m0669.
- L Malate + Ubiquinone 8 → Oxaloacetate + Ubiquinol 8 in the cytosol. Malate dehydrogenase ubiquinone 8 as acceptor, encoded by ECW_m2411.
- L Malate + Menaquinone 8 → Menaquinol 8 + Oxaloacetate in the cytosol. Malate dehydrogenase menaquinone 8 as acceptor, encoded by ECW_m2411.
- Fumarate + Menaquinol 8 → Menaquinone 8 + Succinate in the cytosol. fumarate reductase, encoded by ECW_m4515 and ECW_m4516 and ECW_m4517 and ECW_m4518.

Subsystem: Citric Acid Cycle